L-methionine biosynthesis via salvage pathway in Geotalea daltonii (strain DSM 22248 / JCM 15807 / FRC-32) (Geobacter daltonii)

Class: Amino-acid biosynthesis

Sub-pathway: L-methionine from S-methyl-5-thio-alpha-D-ribose 1-phosphate
Step 1 of 6: Methylthioribose-1-phosphate isomerase, gene mtnA (Geob_0383), UniProt B9LZ20, EC 5.3.1.23
  5-(methylsulfanyl)-alpha-D-ribose 1-phosphate = 5-(methylsulfanyl)-D-ribulose 1-phosphate [RHEA:19989]
  Evidence for the pathway: by sequence model
